Reaction: Pe-Nme-Ld-Pool + S-adenosyl-L-homocysteine + H(+) = phosphatidylethanolamine + S-adenosyl-L-methionine
Mass and charge balanced.

The same reaction in each source database:
- BiGG: S-Adenosyl-L-homocysteine + 2 H+ + Pe-Nme-Ld-Pool = S-Adenosyl-L-methionine + Phosphatidylethanolamine (homo sapiens)

Names: S-Adenosyl-L-Methionine:Phosphatidylethanolamine N-Methyltransferase

Source identifiers: BiGG HMR_0653
MetaNetX MNXR158365
